One subsystem of Zhuang2011 - Ecoli FBA with membrane economics (BioModels MODEL1105030000), a genome-scale metabolic model of Escherichia coli: 10 reactions and 9 genes.

1. phosphoribosylpyrophosphate synthetase, EC 2.7.6.1
   ATP + alpha-D-Ribose-5-phosphate <-> AMP + H + 5-Phospho-alpha-D-ribose-1-diphosphate  (cytoplasm)
   Genes: prs

2. ATP phosphoribosyltransferase, EC 2.4.2.17
   ATP + 5-Phospho-alpha-D-ribose-1-diphosphate -> Diphosphate + 1-5-Phosphoribosyl-ATP  (cytoplasm)
   Genes: hisG

3. phosphoribosyl ATP pyrophosphatase, EC 3.6.1.31
   H2O + 1-5-Phosphoribosyl-ATP -> H + Diphosphate + 1-5-Phosphoribosyl-AMP  (cytoplasm)
   Genes: hisI

4. phosphoribosyl AMP cyclohydrolase, EC 3.5.4.19
   H2O + 1-5-Phosphoribosyl-AMP -> 1-5-Phosphoribosyl-5-5-phosphoribosylamino-methylideneaminoimidazole-4-carboxamide  (cytoplasm)
   Genes: hisI

5. 1 5 phosphoribosyl 5 5 phosphoribosylamino methylideneamino imidazole 4 carboxamide isomerase, EC 5.3.1.16
   1-5-Phosphoribosyl-5-5-phosphoribosylamino-methylideneaminoimidazole-4-carboxamide <-> 5-5-phospho-1-deoxyribulos-1-ylamino-methylideneamino-1-5-phosphoribosyl-imidazole-4-carboxamide  (cytoplasm)
   Genes: hisA

6. Imidazole glycerol 3 phosphate synthase, EC 2.4.2.-, 4.1.3.-, 4.3.2.
   L-Glutamine + 5-5-phospho-1-deoxyribulos-1-ylamino-methylideneamino-1-5-phosphoribosyl-imidazole-4-carboxamide -> 5-Amino-1-5-Phospho-D-ribosyl-imidazole-4-carboxamide + D-erythro-1-Imidazol-4-yl-glycerol-3-phosphate + L-Glutamate + H  (cytoplasm)
   Genes: hisH and hisF

7. imidazoleglycerol phosphate dehydratase, EC 4.2.1.19
   D-erythro-1-Imidazol-4-yl-glycerol-3-phosphate -> H2O + 3-Imidazol-4-yl-2-oxopropyl-phosphate  (cytoplasm)
   Genes: hisB

8. histidinol phosphate transaminase, EC 2.6.1.9
   L-Glutamate + 3-Imidazol-4-yl-2-oxopropyl-phosphate -> 2-Oxoglutarate + L-Histidinol-phosphate  (cytoplasm)
   Genes: hisC

9. histidinol phosphatase, EC 3.1.3.15
   H2O + L-Histidinol-phosphate -> L-Histidinol + Phosphate  (cytoplasm)
   Genes: hisB

10. histidinol dehydrogenase, EC 1.1.1.23
   H2O + L-Histidinol + 2 Nicotinamide-adenine-dinucleotide -> 3 H + L-Histidine + 2 Nicotinamide-adenine-dinucleotide--reduced  (cytoplasm)
   Genes: hisD

Genes: hisG, hisD, hisB, hisC, hisH, hisF, hisI, hisA, prs

Subsystem: Histidine Metabolism